Caption: Each box represents an EMC in the KEGG pathway. Colored EMCs were significant in the pathway analysis with P < .05. Red boxes indicate EMCs that were elevated in the relapse group; blue boxes indicate EMCs that were decreased in the relapse group. C00019: S-adenosylmethionine; C00021: S-adenosylhomocysteine; C00022: pyruvic acid; C00041: L-alanine; C00049: L-aspartic acid; C00051: glutathione; C00059: sulfate; C00065: L-serine; C00073: L-methionine; C00094: sulfite; C00097: L-cysteine; C00109: 2-ketobutyric acid; C00155: L-homocysteine; C00170: 5’-methylthioadenosine; C00263: L-homoserine; C00283: hydrogen sulfide; C00320: thiosulfate; C00409: Methanethiol; C00441: L- aspartate-semialdehyde; C00606: 3-sulfinoalanine; C00793: D-cysteine; C00957: 3-mercaptopyruvic acid; C00979: O-acetylserine; C01005: phosphoserine; C01077: O-acetyl-L-homoserine; C01118: O-succinyl-L-homoserine; C01137: S-adenosylmethioninamine; C01180: 2-oxo-4-methylthiobutanoic acid; C01234: 1-aminocyclopropane-1-carboxylate; C01817: DL-homocystine; C01962: thiocysteine; C02218: 2-aminoacrylic acid; C02291: L-cystathionine; C03082: L-aspartyl-4-phosphate; C03089: 5-methylthioribose; C03145: N-formyl-L-methionine; C03539: S-ribosyl-L-homocysteine; C04188: 5-methylthioribose 1 phosphate; C04582: 5-methylthioribulose 1 phosphate; C05524: aminoacyl-L-methionine; C05526: S- glutathionyl-L-cysteine; C05527: 3-sulfinylpyruvic acid; C05528: 3-sulfopyruvic acid; C05823: 3-mercaptolactic acid; C05824: cysteine-S-sulfate; C06547: ethylene; C08276: 3-methylthiopropionic acid; C09306: sulfur dioxide; C11481: hydrogen sulfite; C15650: 2,3-diketo-5-methylthiopentyl-1-phosphate; C15651: 2-hydroxy-3-keto-5-methylthiopentenyl-1-phosphate; C15606: 1,2-dihydroxy-3-keto-5-methylthiopentene; C16069: 3-sulfolactate.
Paper: Prediction of acute graft versus host disease and relapse by endogenous metabolomic compounds in patients receiving personalized busulfan-based conditioning. Jeannine S. McCune, et al. J Proteome Res. ;20(1):684-694. PMC8214873, F6
Pathway figure: Cysteine and Methionine Metabolism pathway, the pathway with the strongest association with relapse
